Reaction: Acceptor + Furylpropionyl-CoA <-> Reduced acceptor + 2,3-Dehydroacyl-CoA (SABIO-RK)